PFKM (phosphofructokinase, muscle)
Signalling relations curated in SPIKE. Organism: Homo sapiens.

Interacts with: MAPK3 (Y2H) [PMID 18624398]; MCC (Y2H) [PMID 17145710]; PFKL (Y2H) [PMID 17145710]